SNORA44 (Homo sapiens): relations recorded in Comparative Toxicogenomics Database

SNORA44 is affected by alpha phellandrene [PMID 25075043]; cisplatin [PMID 27392435]; versicolorin A [PMID 32106047].